# ABC-type nonpolar-amino-acid transporter
EC 7.4.2.2
Class: Translocases > Catalysing the translocation of amino acids and peptides > Linked to the hydrolysis of a nucleoside triphosphate
Systematic name: ATP phosphohydrolase (ABC-type, nonpolar-amino-acid-importing)
Also called: nonpolar-amino-acid-transporting ATPase

[Reaction]
* ATP + H2O + nonpolar amino acid-[nonpolar amino acid-binding protein][side 1] = ADP + phosphate + nonpolar amino acid[side 2] + [nonpolar amino acid-binding protein][side 1]

[Substrates]
* ATP; H2O; nonpolar amino acid-[nonpolar amino acid-binding protein][side 1]

[Products]
* ADP; phosphate; nonpolar amino acid[side 2]; [nonpolar amino acid-binding protein][side 1]

[Comment]
* An ATP-binding cassette (ABC) type transporter, characterized by the presence of two similar ATP-binding domains/proteins and two integral membrane domains/proteins. The enzyme, found in bacteria, interacts with an extracytoplasmic substrate binding protein. This entry comprises enzymes that import Leu, Ile and Val.

[Orthologs]
* nonpolar-amino-acid-transporting ATPase (K10822)

[History]
* EC 7.4.2.2 created 2000 as EC 3.6.3.22, transferred 2018 to EC 7.4.2.2

[References]
* Kuan G et al. Phylogenetic analyses of the ATP-binding constituents of bacterial extracytoplasmic receptor-dependent ABC-type nutrient uptake permeases. Res Microbiol 146:271-8 (1995) PMID:7569321
* Saier MH Jr. Molecular phylogeny as a basis for the classification of transport proteins from bacteria, archaea and eukarya. Adv Microb Physiol 40:81-136 (1998) PMID:9889977
* Griffiths JK and Sansom CE. In: The Transporter Factsbook. San Diego: Academic Press; 1998.
